Reaction: O2 + N-Acetyl-L-tryptophanamide <-> H2O2 + N-Acetyl-alpha,beta-dehydro-L-tryptophanamide (SABIO-RK)
MetaNetX Reaction: MNXR133256

Chromobacterium violaceum: tryptophan alpha,beta-oxidase (EC 1.3.3.10). Source: L-tryptophan 2',3'-oxidase from Chromobacterium violaceum. Substrate specificity and mechanistic implications (PMID 7559518).
  O2 + N-Acetyl-L-tryptophanamide => H2O2 + N-Acetyl-alpha,beta-dehydro-L-tryptophanamide; inhibited by Skatole; rate law Competitive inhibition; pH 5.5, 30 °C; concentration(Skatole) 0 to 5e-06 M, Ki(Skatole) 1.3e-06 ± 3e-07 M, concentration(N-Acetyl-L-tryptophanamide) 0.001 M, concentration(unknown compound) 3.6e-09 M
  N-Acetyl-L-tryptophanamide + O2 => H2O2 + N-Acetyl-alpha,beta-dehydro-L-tryptophanamide; inhibited by Tryptamine; rate law Competitive inhibition; pH 5.5, 30 °C; Ki(Tryptamine) 5.4e-06 ± 8e-07 M, concentration(N-Acetyl-L-tryptophanamide) 0.0205 to 0.0396 M, concentration(Tryptamine) 0 to 2.5e-05 M, concentration(unknown compound) 3.6e-09 M
  N-Acetyl-L-tryptophanamide + O2 => H2O2 + N-Acetyl-alpha,beta-dehydro-L-tryptophanamide; inhibited by 5-Hydroxy-L-tryptophan; rate law Competitive inhibition; pH 5.5, 30 °C; concentration(unknown compound) 3.6e-09 M, concentration(5-Hydroxy-L-tryptophan) 0 to 8e-05 M, concentration(N-Acetyl-L-tryptophanamide) 3e-05 to 5e-05 M, Ki(5-Hydroxy-L-tryptophan) 3.7e-05 ± 2.1e-06 M
  N-Acetyl-L-tryptophanamide + O2 => H2O2 + N-Acetyl-alpha,beta-dehydro-L-tryptophanamide; inhibited by D-Tryptophan; rate law Competitive inhibition; pH 5.5, 30 °C; Ki(D-Tryptophan) 6.6e-06 ± 5e-07 M, concentration(N-Acetyl-L-tryptophanamide) 2.07e-05 to 4.18e-05 M, concentration(D-Tryptophan) 0 to 2e-05 M, concentration(unknown compound) 3.6e-09 M